# carbocyclic fatty acid

SwissLipids class SLM:000782275.
Parent class: Fatty acids
ChEBI: CHEBI:157668
Lipid structures in the class: 13